EC 1.3.99, With other acceptors (SABIO-RK enzyme)
Class: Oxidoreductases > Acting on the CH-CH group of donors > With other acceptors

Reactions measured:
- FAD + 2-Methylpropanoyl-CoA <-> FADH2 + 2-Methylprop-2-enoyl-CoA
- FAD + Sphinganine <-> FADH2 + Sphingosine
- FAD + 2-Methylbutanoyl-CoA <-> FADH2 + 2-Methylbut-2-enoyl-CoA
- FAD + 3alpha,7alpha-Dihydroxy-5beta-cholestanoyl-CoA <-> FADH2 + 3alpha,7alpha-Dihydroxy-5beta-cholest-24-enoyl-CoA
- FAD + 3alpha,7alpha,12alpha-Trihydroxy-5beta-cholestanoyl-CoA <-> FADH2 + 3alpha,7alpha,12alpha-Trihydroxy-5beta-cholest-24-enoyl-CoA
- Phytoene <-> Hydrogen + Phytofluene
- Phytofluene <-> zeta-Carotene
- Linoleoyl-CoA + Electron-transferring flavoprotein <-> Reduced electron-transferring flavoprotein + trans-2,trans-9,trans-12-Octadecatrienoyl-CoA
- Electron-transferring flavoprotein + Palmitoleoyl-CoA <-> Reduced electron-transferring flavoprotein + trans-2,trans-9-Hexadecadienoyl-CoA
- Palmitoyl-CoA + Electron-transferring flavoprotein <-> trans-Hexadec-2-enoyl-CoA + Reduced electron-transferring flavoprotein
- 2-Methylpropanoyl-CoA + Electron-transferring flavoprotein <-> 2-Methylprop-2-enoyl-CoA + Reduced electron-transferring flavoprotein
- Hexanoyl-CoA + Electron-transferring flavoprotein <-> trans-Hex-2-enoyl-CoA + Reduced electron-transferring flavoprotein
- Electron-transferring flavoprotein + (S)-2-Methylbutanoyl-CoA <-> 2-Methylbut-2-enoyl-CoA + Reduced electron-transferring flavoprotein